A lipid-related gene of Danio rerio (LIPID MAPS Proteome Database).

Similarity: Belongs to the nuclear hormone receptor family.
Similarity: Contains nuclear receptor DNA-binding domain.
GO function: sequence-specific DNA binding (IEA); sequence-specific DNA binding transcription factor activity (IEA); steroid hormone receptor activity (IEA); zinc ion binding (IEA)
GO process: transcription, DNA-templated (IEA)
GO component: nucleus (IEA)
Domains: Nuclear hormone receptor, ligand-binding; Nuclear hormone receptor, ligand-binding, core; Steroid hormone receptor; Zinc finger, NHR/GATA-type; Zinc finger, nuclear hormone receptor-type

Together, these records describe pgr, progesterone receptor (Danio rerio).